MNXR165023: reaction in the MetaNetX namespace

Reaction: a [1-Cys-peroxiredoxin]-L-cysteine + a hydroperoxy-fatty-acyl-[lipid] = S-hydroxy-L-cysteine residue + an alcohol
Not balanced or not checked.
Compounds:
- a [1-Cys-peroxiredoxin]-L-cysteine (MNXM1089649; metacycM:1-Cys-Peroxiredoxin-L-cysteine), C3H5NOS*2, charge 0, SMILES [*]N[C@@H](CS)C([*])=O
- a hydroperoxy-fatty-acyl-[lipid] (MNXM730048; metacycM:A-LIPID-HYDROPEROXIDE), H4O2*, charge 0, SMILES [H]OO[*]([H])([H])[H]
- S-hydroxy-L-cysteine residue (MNXM727627; chebi:61973), C3H5NO2S*2, charge 0, SMILES [*]N[C@@H](CSO)C([*])=O
- an alcohol (MNXM730846; metacycM:Alcohols), H4O*, charge 0, SMILES [H]O[*]([H])([H])[H]

The same reaction in each source database:
- MetaCyc RXN-20694: an organic hydroperoxide + a [1-Cys-peroxiredoxin]-L-cysteine => a [1-Cys-peroxiredoxin]-S-hydroxy-L-cysteine + an alcohol
